Left side:
- UMP [uridine 5'-monophosphate(2−)] (outside): CHEBI:57865; formula C9H11N2O9P, charge -2; SMILES O=c1ccn([C@@H]2O[C@H](COP(=O)([O-])[O-])[C@@H](O)[C@H]2O)c(=O)[nH]1
- CMP [cytidine 5'-monophosphate(2−)] (inside): CHEBI:60377; formula C9H12N3O8P, charge -2; SMILES Nc1ccn([C@@H]2O[C@H](COP(=O)([O-])[O-])[C@@H](O)[C@H]2O)c(=O)n1
Right side:
- UMP [uridine 5'-monophosphate(2−)] (inside): CHEBI:57865; formula C9H11N2O9P, charge -2; SMILES O=c1ccn([C@@H]2O[C@H](COP(=O)([O-])[O-])[C@@H](O)[C@H]2O)c(=O)[nH]1
- CMP [cytidine 5'-monophosphate(2−)] (outside): CHEBI:60377; formula C9H12N3O8P, charge -2; SMILES Nc1ccn([C@@H]2O[C@H](COP(=O)([O-])[O-])[C@@H](O)[C@H]2O)c(=O)n1
Reaction SMILES (left to right): O=C1C=CN([C@@H]2O[C@H](COP(=O)([O-])[O-])[C@@H](O)[C@H]2O)C(=O)N1.NC1=NC(=O)N([C@@H]2O[C@H](COP(=O)([O-])[O-])[C@@H](O)[C@H]2O)C=C1>>O=C1C=CN([C@@H]2O[C@H](COP(=O)([O-])[O-])[C@@H](O)[C@H]2O)C(=O)N1.NC1=NC(=O)N([C@@H]2O[C@H](COP(=O)([O-])[O-])[C@@H](O)[C@H]2O)C=C1
Status: approved, transport across a membrane, chemically balanced.

Enzymes curated in Swiss-Prot (4 proteins, 4 organisms):
- Homo sapiens (Human): SLC35A2, UDP-galactose translocator (P78381; experimental; PMID:12682060)
- Bos taurus (Bovine): SLC35A2, UDP-galactose translocator (Q58DA6; by similarity)
- Canis lupus familiaris (Dog) (Canis familiaris): SLC35A2, UDP-galactose translocator (Q8WMS0; by similarity)
- Mus musculus (Mouse): Slc35a2, UDP-galactose translocator (Q9R0M8; by similarity)

Literature: PMID:12682060

These participants make up RHEA:74619: UMP(out) + CMP(in) = UMP(in) + CMP(out)
